MNXR117055: RXN-11628.c

Reaction: CDP + (2E,6E,10E)-geranylgeranyl diphosphate = CTP + (2E,6E,10E)-geranylgeranyl phosphate
Mass and charge balanced.
Compounds:
- CDP (MNXM1102191; chebi:58069), C9H12N3O11P2, charge -3, SMILES NC1=NC(=O)N([C@@H]2O[C@H](COP(=O)([O-])OP(=O)([O-])[O-])[C@@H](O)[C@H]2O)C=C1
- (2E,6E,10E)-geranylgeranyl diphosphate (MNXM728266; chebi:58756), C20H33O7P2, charge -3, SMILES CC(C)=CCC/C(C)=C/CC/C(C)=C/CC/C(C)=C/COP(=O)([O-])OP(=O)([O-])[O-]
- CTP (MNXM1103718; chebi:37563), C9H12N3O14P3, charge -4, SMILES NC1=NC(=O)N([C@@H]2O[C@H](COP(=O)([O-])OP(=O)([O-])OP(=O)([O-])[O-])[C@@H](O)[C@H]2O)C=C1
- (2E,6E,10E)-geranylgeranyl phosphate (MNXM8272; chebi:144936), C20H33O4P, charge -2, SMILES CC(C)=CCC/C(C)=C/CC/C(C)=C/CC/C(C)=C/COP(=O)([O-])[O-]
EC numbers: 2.7.4; 2.7.4.-

The same reaction in each source database:
- MetaCyc RXN-11628: all-trans-geranyl-geranyl monophosphate + CTP = geranylgeranyl diphosphate + CDP
- ModelSEED rxn22003 (RXN-11628.c): CTP + H+ + (2E,6E,10E)-geranylgeranyl monophosphate = CDP + Geranylgeranyl diphosphate
